Curated chemical-gene interactions, Comparative Toxicogenomics Database
Organism: Rattus norvegicus

Interactions in context:
- the compound inhibits the reaction [[Cadmium Chloride results in increased abundance of Cadmium] which results in increased expression of BAX protein] (PMID 36718047)
- the compound inhibits the reaction [[Cadmium Chloride results in increased abundance of Cadmium] which results in decreased expression of BCL2 protein] (PMID 36718047)
- the compound inhibits the reaction [[Cadmium Chloride results in increased abundance of Cadmium] which results in increased expression of and results in increased cleavage of CASP3 protein] (PMID 36718047)
- the compound inhibits the reaction [[Cadmium Chloride results in increased abundance of Cadmium] which results in decreased activity of CAT protein] (PMID 36718047)
- the compound inhibits the reaction [[Cadmium Chloride results in increased abundance of Cadmium] which results in increased activity of GPT protein] (PMID 36718047)
- the compound inhibits the reaction [[Cadmium Chloride results in increased abundance of Cadmium] which results in decreased expression of HMOX1 protein] (PMID 36718047)
- the compound inhibits the reaction [[Cadmium Chloride results in increased abundance of Cadmium] which results in increased expression of IL1B protein] (PMID 36718047)
- the compound inhibits the reaction [[Cadmium Chloride results in increased abundance of Cadmium] which results in increased expression of IL6 protein] (PMID 36718047)
- the compound inhibits the reaction [[Cadmium Chloride results in increased abundance of Cadmium] which results in increased expression of KEAP1 protein] (PMID 36718047)
- the compound inhibits the reaction [[Cadmium Chloride results in increased abundance of Cadmium] which results in decreased expression of NFE2L2 protein] (PMID 36718047)
- the compound inhibits the reaction [[Cadmium Chloride results in increased abundance of Cadmium] which results in increased expression of TNF protein] (PMID 36718047)

Effects on cell and tissue processes:
- the compound inhibits the reaction [[Cadmium Chloride results in increased abundance of Cadmium] which results in increased alkaline phosphatase activity], in Serum (PMID 36718047)
- the compound inhibits the reaction [[Cadmium Chloride results in increased abundance of Cadmium] which results in increased apoptotic process], in Liver (PMID 36718047)
- the compound inhibits the reaction [[[Cadmium Chloride co-treated with Cadmium] affects cholesterol metabolic process] which results in increased abundance of Cholesterol], in Serum (PMID 36718047)
- the compound inhibits the reaction [[[Cadmium Chloride co-treated with Cadmium] affects cholesterol metabolic process] which results in increased abundance of Cholesterol, LDL], in Serum (PMID 36718047)
- the compound inhibits the reaction [[[Cadmium Chloride results in increased abundance of Cadmium] which affects glutathione metabolic process] which results in decreased abundance of Glutathione], in Liver (PMID 36718047)
- the compound inhibits the reaction [[Cadmium Chloride results in increased abundance of Cadmium] which results in increased L-aspartate:2-oxoglutarate aminotransferase activity], in Serum (PMID 36718047)
- the compound inhibits the reaction [[Cadmium Chloride results in increased abundance of Cadmium] which results in increased leukocyte migration involved in inflammatory response], in Liver (PMID 36718047)
- the compound inhibits the reaction [[Cadmium Chloride results in increased abundance of Cadmium] which results in increased protein-glutamine gamma-glutamyltransferase activity], in Serum (PMID 36718047)
- the compound inhibits the reaction [[Cadmium Chloride results in increased abundance of Cadmium] which results in decreased superoxide dismutase activity], in Liver (PMID 36718047)
- the compound inhibits the reaction [[[Cadmium Chloride co-treated with Cadmium] affects triglyceride metabolic process] which results in increased abundance of Triglycerides], in Serum (PMID 36718047)

Compound: dendropanoxide (MeSH C546793)
